TEFM (chromosome 17 open reading frame 42)
Signalling relations curated in SPIKE. Organism: Homo sapiens.

Interacts with: SPCS2 (Y2H) [PMID 16169070, 17145710]